One subsystem of Chang2010_Reduced_Kidney_FBA (BioModels MODEL1011080004), a genome-scale metabolic model of Homo sapiens: 92 reactions and 37 genes.

1. CO2transporterviadiffusion
   CO2 [extracellular] ⇌ CO2 [cytoplasm]

2. o2transport(diffusion)
   O2 [extracellular] ⇌ O2 [cytoplasm]

3. ribosetransportinviaprotonsymporter
   H+ [extracellular] + D-Ribose [extracellular] → H+ [cytoplasm] + D-Ribose [cytoplasm]

4. ribosetransportviadiffusion
   D-Ribose [extracellular] ⇌ D-Ribose [cytoplasm]

5. acetatereversibletransportviaprotonsymport
   Acetate [extracellular] + H+ [extracellular] → Acetate [cytoplasm] + H+ [cytoplasm]

6. ethanolreversibletransport
   Ethanol [extracellular] ⇌ Ethanol [cytoplasm]

7. acetaldehydereversibletransport
   Acetaldehyde [extracellular] ⇌ Acetaldehyde [cytoplasm]

8. L-carnitinereversibletransport
   L-Carnitine [extracellular] ⇌ L-Carnitine [cytoplasm]
   Genes: SLC22A5

9. Na+/Proline-Lsymporter
   Sodium [extracellular] + L-Proline [extracellular] → Sodium [cytoplasm] + L-Proline [cytoplasm]
   Genes: SLC38A2

10. pyruvatereversibletransportviaprotonsymport
   H+ [cytoplasm] + Pyruvate [cytoplasm] → H+ [extracellular] + Pyruvate [extracellular]
   Genes: SLC16A3

11. Ureatransportviafacilitatediffusion
   Urea [extracellular] → Urea [cytoplasm]
   Genes: (SLC5A1) or (SLC14A2)

12. phosphatetransportin/outviathreeNa+symporter
   3 Sodium [extracellular] + Phosphate [extracellular] → 3 Sodium [cytoplasm] + Phosphate [cytoplasm]
   Genes: SLC34A1

13. deoxyadenosinetransportviadiffusion
   Deoxyadenosine [extracellular] ⇌ Deoxyadenosine [cytoplasm]

14. deoyguanosinetransportviadiffusion
   Deoxyguanosine [extracellular] ⇌ Deoxyguanosine [cytoplasm]

15. deoxyinosinetransportviadiffusion
   Deoxyinosine [extracellular] ⇌ Deoxyinosine [cytoplasm]

16. pyridoxaltransportviadiffusion
   Pyridoxal [extracellular] ⇌ Pyridoxal [cytoplasm]

17. 4-Pyridoxalsecretion
   4-Pyridoxate [cytoplasm] + ATP [cytoplasm] + H2O [cytoplasm] → 4-Pyridoxate [extracellular] + ADP [cytoplasm] + H+ [cytoplasm] + Phosphate [cytoplasm]

18. L-asparaginetransportinviasodiumsymport
   L-Asparagine [extracellular] + Sodium [extracellular] → L-Asparagine [cytoplasm] + Sodium [cytoplasm]
   Genes: SLC38A2

19. L-leucinetransportinviasodiumsymport
   L-Leucine [extracellular] + Sodium [extracellular] → L-Leucine [cytoplasm] + Sodium [cytoplasm]
   Genes: (SLC7A3) or (SLC3A2)

20. L-leucinetransportviadiffusion(extracellulartocytosol)
   L-Leucine [extracellular] ⇌ L-Leucine [cytoplasm]
   Genes: SLC43A2

21. L-argininetransportviadiffusion(extracellulartocytosol)
   L-Arginine [extracellular] → L-Arginine [cytoplasm]
   Genes: SLC7A3

22. L-methioninetransportinviasodiumsymport
   L-Methionine [extracellular] + Sodium [extracellular] → L-Methionine [cytoplasm] + Sodium [cytoplasm]
   Genes: (SLC38A2) or (SLC22A5)

23. L-methioninetransportviadiffusion(extracellulartocytosol)
   L-Methionine [extracellular] ⇌ L-Methionine [cytoplasm]
   Genes: SLC43A2

24. L-histidinetransportinviasodiumsymport
   L-Histidine [extracellular] + Sodium [extracellular] → L-Histidine [cytoplasm] + Sodium [cytoplasm]
   Genes: SLC38A2

25. D-Serine/Glutaminereversibleexchange
   L-Glutamine [cytoplasm] + D-Serine [extracellular] ⇌ L-Glutamine [extracellular] + D-Serine [cytoplasm]
   Genes: SLC3A2

26. L-Serine/Glutaminereversibleexchange
   L-Glutamine [cytoplasm] + L-Serine [extracellular] ⇌ L-Glutamine [extracellular] + L-Serine [cytoplasm]
   Genes: SLC3A2

27. L-alanine/glutaminereversibleexchange
   L-Alanine [extracellular] + L-Glutamine [cytoplasm] ⇌ L-Alanine [cytoplasm] + L-Glutamine [extracellular]
   Genes: SLC3A2

28. L-alanine/glycinereversibleexchange
   L-Alanine [extracellular] + Glycine [cytoplasm] ⇌ L-Alanine [cytoplasm] + Glycine [extracellular]
   Genes: SLC3A2

29. L-cysteine/glycineexchanger
   L-Cysteine [cytoplasm] + Glycine [extracellular] → L-Cysteine [extracellular] + Glycine [cytoplasm]
   Genes: (SLC3A2) and (SLC7A8) or (SLC3A2) and (SLC7A8)

30. L-cysteine/L-glutaminereversibleexchanger
   L-Cysteine [extracellular] + L-Glutamine [cytoplasm] ⇌ L-Cysteine [cytoplasm] + L-Glutamine [extracellular]
   Genes: SLC3A2

31. L-cysteine/glycinereversibleexchanger
   L-Cysteine [cytoplasm] + Glycine [extracellular] ⇌ L-Cysteine [extracellular] + Glycine [cytoplasm]
   Genes: SLC3A2

32. L-cysteinetransportviadiffusion(extracellulartocytosol)
   L-Cysteine [extracellular] ⇌ L-Cysteine [cytoplasm]
   Genes: SLC43A2

33. L-Serine/Glycinereversibleexchange
   Glycine [cytoplasm] + L-Serine [extracellular] ⇌ Glycine [extracellular] + L-Serine [cytoplasm]
   Genes: SLC3A2

34. D-Serine/Glycinereversibleexchange
   Glycine [cytoplasm] + D-Serine [extracellular] ⇌ Glycine [extracellular] + D-Serine [cytoplasm]
   Genes: SLC3A2

35. D-alanine/glycinereversibleexchange
   D-Alanine [extracellular] + Glycine [cytoplasm] ⇌ D-Alanine [cytoplasm] + Glycine [extracellular]
   Genes: SLC3A2

36. L-alanine/glutaminereversibleexchange
   D-Alanine [extracellular] + L-Glutamine [cytoplasm] ⇌ D-Alanine [cytoplasm] + L-Glutamine [extracellular]
   Genes: SLC3A2

37. L-threonine/glycinereversibleexchange
   L-Glutamine [cytoplasm] + L-Threonine [extracellular] ⇌ L-Glutamine [extracellular] + L-Threonine [cytoplasm]
   Genes: SLC3A2

38. L-threonine/glycinereversibleexchange
   Glycine [cytoplasm] + L-Threonine [extracellular] ⇌ Glycine [extracellular] + L-Threonine [cytoplasm]
   Genes: SLC3A2

39. L-cystine/glycineexchanger(cystinein)
   L-Cystine [extracellular] + L-Serine [cytoplasm] → L-Cystine [cytoplasm] + L-Serine [extracellular]
   Genes: SLC3A1 and SLC7A9

40. glucosetransportviamembranevesicle
   D-Glucose [endoplasmic_reticulum] → D-Glucose [extracellular]

41. D-glucosetransportinviaprotonsymport
   D-Glucose [extracellular] + H+ [extracellular] ⇌ D-Glucose [cytoplasm] + H+ [cytoplasm]
   Genes: SLC5A2

42. glucosetransportviasodiumsymport
   D-Glucose [extracellular] + Sodium [extracellular] → D-Glucose [cytoplasm] + Sodium [cytoplasm]
   Genes: (SLC5A3) or (SLC5A12) or (SLC5A2)

43. phosphatetransportin/outviathreeNa+symporter(irreversible)
   3 Sodium [extracellular] + Phosphate [extracellular] → 3 Sodium [cytoplasm] + Phosphate [cytoplasm]
   Genes: SLC17A3

44. L-isoleucinetransportviadiffusion(extracellulartocytosol)
   L-Isoleucine [extracellular] ⇌ L-Isoleucine [cytoplasm]
   Genes: SLC43A2

45. L-valinetransportviadiffusion(extracellulartocytosol)
   L-Valine [extracellular] ⇌ L-Valine [cytoplasm]
   Genes: SLC43A2

46. L-phenylalaninetransportviadiffusion(extracellulartocytosol)
   L-Phenylalanine [extracellular] ⇌ L-Phenylalanine [cytoplasm]
   Genes: (SLC43A2) or (SLC16A10)

47. 4-aminobutyratereversibletransportinviasodiumsymport(1:2)
   4-Aminobutanoate [extracellular] + 2 Sodium [extracellular] ⇌ 4-Aminobutanoate [cytoplasm] + 2 Sodium [cytoplasm]
   Genes: SLC6A13

48. L-lysinetransportinviasodiumsymport
   L-Lysine [extracellular] + Sodium [extracellular] → L-Lysine [cytoplasm] + Sodium [cytoplasm]
   Genes: SLC22A5

49. sodiumtransport(uniport)
   Sodium [extracellular] → Sodium [cytoplasm]
   Genes: (SLC5A3) or (SLC5A1)

50. adenosinetransport(1:2Na/Adncotransport)
   Adenosine [extracellular] + 2 Sodium [extracellular] → Adenosine [cytoplasm] + 2 Sodium [cytoplasm]
   Genes: SLC28A3

51. inosinetransportinviasodium(1:2)symport
   Inosine [extracellular] + 2 Sodium [extracellular] → Inosine [cytoplasm] + 2 Sodium [cytoplasm]
   Genes: SLC28A3

52. inositoltransportviasodiumsymport
   myo-Inositol [extracellular] + Sodium [extracellular] ⇌ myo-Inositol [cytoplasm] + Sodium [cytoplasm]
   Genes: SLC5A3

53. choline,sodiumcotransport
   Choline [extracellular] + Sodium [extracellular] ⇌ Choline [cytoplasm] + Sodium [cytoplasm]
   Genes: SLC5A7

54. Cholineuniport
   Choline [extracellular] ⇌ Choline [cytoplasm]
   Genes: SLC22A5

55. citratetransportviasodiumsymport
   Citrate [extracellular] + 2 Sodium [extracellular] → Citrate [cytoplasm] + 2 Sodium [cytoplasm]
   Genes: SLC13A2

56. succinatetransportviasodiumsymport
   2 Sodium [extracellular] + Succinate [extracellular] ⇌ 2 Sodium [cytoplasm] + Succinate [cytoplasm]
   Genes: SLC13A2

57. succinatetransportviasodiumsymport
   3 Sodium [extracellular] + Succinate [extracellular] ⇌ 3 Sodium [cytoplasm] + Succinate [cytoplasm]
   Genes: (SLC13A3) or (SLC13A3)

58. L-carnitineinwardtransportbyNa+symport
   L-Carnitine [extracellular] + Sodium [extracellular] → L-Carnitine [cytoplasm] + Sodium [cytoplasm]
   Genes: SLC22A5

59. fattyacidtransportviadiffusion
   arachidonic acid [extracellular] ⇌ arachidonic acid [cytoplasm]

60. L-lactatereversibletransportviasodiumsymport
   L-Lactate [extracellular] + Sodium [extracellular] ⇌ L-Lactate [cytoplasm] + Sodium [cytoplasm]

61. adeninereversibletransport,cytosol
   Adenine [cytoplasm] → Adenine [extracellular]
   Genes: SLC29A2

62. L-tyrosinetransport
   L-Tyrosine [extracellular] → L-Tyrosine [cytoplasm]
   Genes: SLC16A10

63. L-tryptophantransport
   L-Tryptophan [extracellular] → L-Tryptophan [cytoplasm]
   Genes: SLC16A10

64. calcium/sodiumantiporter(1:3),reversible
   Calcium [extracellular] + 3 Sodium [cytoplasm] → Calcium [cytoplasm] + 3 Sodium [extracellular]
   Genes: SLC8A1

65. Methylglyoxaltransport(cytosoltoextracellular)
   Methylglyoxal [cytoplasm] → Methylglyoxal [extracellular]

66. retinoicacidtransport
   Retinoate [cytoplasm] ⇌ Retinoate [extracellular]

67. urateexportfromcytosol
   Urate [cytoplasm] → Urate [extracellular]

68. hydrogenperoxidetransportviadiffusion
   Hydrogen peroxide [extracellular] ⇌ Hydrogen peroxide [cytoplasm]

69. 25-hydroxyvitaminD3transportfromcytoplasm
   25-Hydroxyvitamin D3 [cytoplasm] → 25-Hydroxyvitamin D3 [extracellular]

70. 25-hydroxyvitaminD3transportincytoplasm
   25-Hydroxyvitamin D3 [extracellular] → 25-Hydroxyvitamin D3 [cytoplasm]

71. GlutamatetransportviaNa,HsymportandKantiport
   L-Glutamate [extracellular] + H+ [extracellular] + potassium [cytoplasm] + 3 Sodium [extracellular] → L-Glutamate [cytoplasm] + H+ [cytoplasm] + potassium [extracellular] + 3 Sodium [cytoplasm]
   Genes: SLC1A1

72. Na+-K+-Cl-cotransport
   2 Chloride [extracellular] + potassium [extracellular] + Sodium [extracellular] → 2 Chloride [cytoplasm] + potassium [cytoplasm] + Sodium [cytoplasm]
   Genes: SLC12A1

73. bicarbonatetransport(Cl-/HCO3-exchange)
   Chloride [cytoplasm] + Bicarbonate [extracellular] ⇌ Chloride [extracellular] + Bicarbonate [cytoplasm]
   Genes: SLC4A1

74. Na+-Cl-cotransport
   Chloride [extracellular] + Sodium [extracellular] → Chloride [cytoplasm] + Sodium [cytoplasm]
   Genes: SLC12A3

75. K+-Cl-cotransport
   Chloride [extracellular] + potassium [extracellular] ⇌ Chloride [cytoplasm] + potassium [cytoplasm]
   Genes: SLC12A7

76. K+-Cl-cotransporter(NH4+)
   Chloride [extracellular] + Ammonium [extracellular] ⇌ Chloride [cytoplasm] + Ammonium [cytoplasm]
   Genes: SLC12A7

77. Na+-K+-Cl-cotransport(NH4+)
   2 Chloride [extracellular] + Sodium [extracellular] + Ammonium [extracellular] ⇌ 2 Chloride [cytoplasm] + Sodium [cytoplasm] + Ammonium [cytoplasm]
   Genes: SLC12A1

78. L-aspartatetransportviaNa,HsymportandKantiport
   L-Aspartate [extracellular] + H+ [extracellular] + potassium [cytoplasm] + 3 Sodium [extracellular] → L-Aspartate [cytoplasm] + H+ [cytoplasm] + potassium [extracellular] + 3 Sodium [cytoplasm]
   Genes: SLC1A1

79. Na+/K+exchangingATPase, EC 3.6.3.9
   ATP [cytoplasm] + H2O [cytoplasm] + 2 potassium [extracellular] + 3 Sodium [cytoplasm] → ADP [cytoplasm] + H+ [cytoplasm] + 2 potassium [cytoplasm] + 3 Sodium [extracellular] + Phosphate [cytoplasm]
   Genes: (ATP1B3 and ATP1A1) or (ATP1B1 and ATP1A1)

80. bicarbonatetransport(Na/HCO31:2cotransport)
   2 Bicarbonate [extracellular] + Sodium [extracellular] ⇌ 2 Bicarbonate [cytoplasm] + Sodium [cytoplasm]
   Genes: SLC4A4

81. bicarbonatetransport(Na/HCO31:3cotransport)
   3 Bicarbonate [extracellular] + Sodium [extracellular] ⇌ 3 Bicarbonate [cytoplasm] + Sodium [cytoplasm]
   Genes: SLC4A4

82. oxalatetransportviabicarbonatecountertransport
   2 Bicarbonate [cytoplasm] + Oxalate [extracellular] → 2 Bicarbonate [extracellular] + Oxalate [cytoplasm]
   Genes: SLC26A2

83. bilirubinmonoglucuronidetransportviabicarbonatecountertransport
   Bilirubin monoglucuronide [cytoplasm] + Bicarbonate [extracellular] → Bilirubin monoglucuronide [extracellular] + Bicarbonate [cytoplasm]
   Genes: SLCO1B3

84. bilirubinmonoglucuronidetransportMDR
   ADP [cytoplasm] + Bilirubin monoglucuronide [extracellular] + H+ [cytoplasm] + Phosphate [cytoplasm] → ATP [cytoplasm] + Bilirubin monoglucuronide [cytoplasm] + H2O [cytoplasm]
   Genes: ABCC1

85. fattyacidtransportviadiffusion
   adrenic acid [extracellular] ⇌ adrenic acid [cytoplasm]

86. fattyacidelectroneutraltransport
   adrenic acid [cytoplasm] + Sodium [cytoplasm] ⇌ adrenic acid [extracellular] + Sodium [extracellular]
   Genes: SLC27A2

87. fattyacidtransportviadiffusion
   nervonic acid [extracellular] ⇌ nervonic acid [cytoplasm]

88. fattyacidelectroneutraltransport
   Sodium [cytoplasm] + nervonic acid [cytoplasm] ⇌ Sodium [extracellular] + nervonic acid [extracellular]
   Genes: SLC27A2

89. fattyacidtransportviadiffusion
   cervonic acid, C22:6 n-3 [extracellular] ⇌ cervonic acid, C22:6 n-3 [cytoplasm]

90. fattyacidelectroneutraltransport
   cervonic acid, C22:6 n-3 [cytoplasm] + Sodium [cytoplasm] ⇌ cervonic acid, C22:6 n-3 [extracellular] + Sodium [extracellular]
   Genes: SLC27A2

91. fattyacidtransportviadiffusion
   lignoceric acid [extracellular] ⇌ lignoceric acid [cytoplasm]

92. fattyacidelectroneutraltransport
   lignoceric acid [cytoplasm] + Sodium [cytoplasm] ⇌ lignoceric acid [extracellular] + Sodium [extracellular]
   Genes: SLC27A2

Genes: SLC22A5, SLC38A2, SLC16A3, SLC5A1, SLC14A2, SLC34A1, SLC7A3, SLC3A2, SLC7A8, SLC1A1, SLC3A1, SLC7A9, SLC17A3, SLC43A2, SLC16A10, SLC6A13, SLC5A3, SLC5A2, SLC4A1, SLC4A4, SLC28A3, SLC5A12, SLC5A7, SLC13A2, SLC13A3, SLCO1B3, SLC26A2, SLC29A2, SLC27A2, SLC8A1, SLC12A1, SLC12A3, SLC12A7, ATP1B3, ATP1A1, ATP1B1, ABCC1

Subsystem: Transport, Extracellular